TNF-induced and ROS-dependent events in target cells: the role of JNK activation in mediating cell death
Redox mechanisms in hepatic chronic wound healing and fibrogenesis. Erica Novo, et al. Fibrogenesis Tissue Repair. 2008;1:5-5. PMC2584013, F23

TNF-induced and ROS-dependent events in target cells: the role of JNK activation in mediating cell death. TNF interaction with its type I receptor will generate a sequence of events (depicted in Figure 23) that is not designed to lead uniquely to cell death [-] and in which ROS may play a crucial role. 1) The interaction between TNF and TNFRI is first followed by association with the intracytoplasmic receptor tail of the adapter TRADD (TNF-receptor associated death domain), the protein kinase RIP1 and TRAF-2 and TRAF-5 (TNF-receptor associated factors 2 and 5); this works as a signalling complex that activates NF-κB (through Inhibitor of NF-κB kinase (IKK)) and MAPK cascades that regulate the AP-1 transcription factor. Activation of NF-κB-binding activity and transcription of dependent genes is potentially pro-survival by up-regulating the synthesis of cFLIP (c FLICE inhibitory protein), which can inhibit activation of caspase 8/10, the starting point for TNF-mediated induction of classic apoptosis. 2) At this point the TRADD/RIP-1/TRAF-2 complex can dissociates from the receptor by a still unknown mechanism and bind to FADD (Fas-ligand associated death domain) to form another complex leading to recruitment of several molecules of pro-caspase 8/10 and to their autocatalytic cleavage, resulting in activation; however, this event occurs only in cells having low levels of cFLIP, suggesting that apoptosis as well as caspase-independent or necrotic cell death (see later) may occur when the preventive pro-survival function of NF-κB fails. When activation of caspase 8/10 ocurs, the scenario can still prefigure two alternatives. 3) Activated caspase 8/10 may cleave the pro-apoptotic protein Bid (to tBid), which then translocates to mitochondria, causing permeabilization of mitochondrial outer membrane, cytochrome c release, apoptosome assembly and activation of executioner caspases, leading to classic apoptosis. This pro-apoptotic scenario may be amplified by the recruitment to TNFRI of FAN (Factor-associated neutral sphingomyelinase), which is able to produce sphingosine that, in turn, permeabilizes lysosomal membranes, leading to the release of cathepsins. These lysosomal proteases, which can be activated following engagement of different death receptors, act as pro-apoptotic proteases able to cleave Bid as well as to induce oligomerization of Bax or interact directly with mitochondrial outer membrane (note that this pathway, for the sake of clarity, has been omitted from Figure 23). It should be noted that in hepatocytes it has been reported that generation of ROS following activation of death receptors (by Fas or TNF) is strictly dependent on Bid cleavage to tBid and its subsequent translocation to mitochondria []. 4) The second alternative is the one more strictly related to ROS and involves the crossroads kinase RIP1. RIP1 has multiple crucial roles; it is involved in the activation of NF-κB, but may also contribute to apoptosis when cleaved by caspase-8 to cRIP1 (4a), an event preventing or reducing activation of NF-κB and sustaining enhanced interaction between TRADD, FADD and procaspases 8/10. However, it has also been described (4b) that the kinase domain of RIP1 is essential to activate JNK, which in turn (although this is just one of the JNK-dependent actions) will favour TNFRI-related apoptosis and mitochondrial outer membrane permeabilization by eliciting cFLIP phosphorylation and degradation. Concerning the involvement of ROS, however, RIP1 (reviewed in [,,]) has been shown (5) to be able also to translocate to mitochondria (prevented by NF-κB) following TNF stimulation of cells: this event induces mitochondrial outer membrane permeabilization and increases release of ROS in the cytoplasm without leading to cytochrome c release and apoptosome complex formation. This increased TNF-related mitochondrial generation of ROS is crucial because it can lead target cells to apoptosis or, more likely, to a necrotic or caspase-independent form of cell death: in this latter scenario a significant role is attributed to ROS-mediated sustained activation of JNK (6), surely operating in hepatocytes [,], which, as we will see (Figure 24), is a crucial crossroads for ROS-related irreversible injury of parenchymal cells as elicited by the different aetiologies leading to CLDs. TNF (7) may lead to ROS-dependent and JNK-mediated cell death (necrotic type) also by involving activation of Nox1: however, this mechanism has been described in fibroblasts and, at present, we do not know whether it may apply to hepatocytes or other liver cell populations [,].

Possible Homo sapiens genes, matched automatically to the figure's text: FADD, RAC1, TRADD, TRAF2, BID, APAF1
